Reaction: S-adenosyl-L-homocysteine (MNXM1102167) + ubiquinone-10 (MNXM1364539) = S-adenosyl-L-methionine (MNXM1363767) + 3-demethylubiquinone-10 (MNXM741775)
Mass and charge balanced.

The same reaction in each source database:
- BiGG: S-Adenosyl-L-homocysteine + H+ + Ubiquinone-10 = S-Adenosyl-L-methionine + 2-Decaprenyl-3-methyl-5-hydroxy-6-methoxy-1,4-benzoquinone
- VMH: S-Adenosyl-L-methionine + 2-decaprenyl-5-hydroxy-6-methoxy-3-methyl-1,4-benzoquinone => h + S-Adenosyl-L-homocysteine + ubiquinone-10

Names: Methyltransferase COQ3

Source identifiers: BiGG COQ3m, VMH COQ3m
MetaNetX MNXR96850
